A drug group

## Class
  Gastrointestinal agent
  DG01979  Magnesium containing preparation

Name of this drug group: Magnesium chloride
KEGG drug group DG00139

## Members
  C07755  Magnesium chloride
  D04834  Magnesium chloride (JAN/USP)

## Comment
  ATC code: A12CC01 B05XA11
